MDM2: innate immunity interactions
Curated in InnateDB. Organism: Homo sapiens.

Complex of 3 interactors (physical association; MDM2 dna). anti bait coimmunoprecipitation, hepatocyte, hepatoma cell line, PMID 19901969
Complex of 4 interactors (physical association; EGR1 dna). anti tag coimmunoprecipitation, epithelial cell, embryonic kidney cell line, PMID 15225550
Complex of 4 interactors (ubiquitination reaction; MDM2 as enzyme, IRF2 as enzyme target, UBA1 as enzyme, UBE2D1 as enzyme). enzymatic study, PMID 19032150
EP300 interacts with MDM2 (physical association; MDM2 dna). chromatin immunoprecipitation assays, T cell, T-lymphocyte cell line, PMID 15286281
HIF1A interacts with MDM2 (physical association). coimmunoprecipitation, epithelial cell of lung, large cell neuroendocrine carcinoma cell, PMID 17234751; affinity chromatography technology, PMID 12606552; affinity chromatography technology, PMID 19696166
IRF2 interacts with MDM2 (physical association). coimmunoprecipitation, epithelial cell, melanoma cell line, PMID 19032150; solid phase assay, PMID 19032150; affinity chromatography technology, PMID 19032150
MDM2 interacts with Cdkn2a (physical association). coimmunoprecipitation, embryonic fibroblast cell line, PMID 11715018; coimmunoprecipitation, PMID 11259404; coimmunoprecipitation, PMID 10348346; coimmunoprecipitation, PMID 9529248; coimmunoprecipitation, PMID 10713175; affinity chromatography technology, PMID 10713175
MDM2 interacts with Ep300 (physical association). coimmunoprecipitation, embryonic fibroblast cell line, PMID 11715018
MDM2 interacts with HNRNPK (physical association; MDM2 dna). anti bait coimmunoprecipitation, epithelial cell, cervical cancer cell line, PMID 23092970; affinity chromatography technology, PMID 22825850; affinity chromatography technology, PMID 19249676; affinity chromatography technology, PMID 23092970; affinity chromatography technology, PMID 24583282
MDM2 physically interacts with AATF (physical interaction). coimmunoprecipitation, epithelial cell, colorectal cancer cell line, PMID 17468107; anti tag coimmunoprecipitation, epithelial cell, colorectal cancer cell line, PMID 17468107
Phosphorylation of MDM2 by AKT1 (phosphorylation reaction; AKT1 as enzyme, MDM2 as enzyme target). experimental interaction detection, PMID 15527798; in-gel kinase assay, PMID 11504915; protein kinase assay, PMID 11504915; protein kinase assay, PMID 15169778; protein kinase assay, PMID 19166854
RELA interacts with MDM2 (physical association; MDM2 dna). chromatin immunoprecipitation assay, T cell, T-lymphoma cell line, PMID 15155458
TBP interacts with MDM2 (physical association; MDM2 dna). chromatin immunoprecipitation assay, T cell, acute lymphoblastic leukemia cell line, PMID 15155458
TP53 interacts with MDM2 (physical association). chromatin immunoprecipitation assays, epithelial cell, osteosarcoma cell line, PMID 19042971; unspecified method, PMID 7651818; chromatin immunoprecipitation assay, T cell, T-lymphoma cell line, PMID 15155458
TP53 interacts with MDM2 (physical association; MDM2 dna). chromatin immunoprecipitation assays, epithelial cell, osteosarcoma cell line, PMID 19042971; unspecified method, PMID 7651818; chromatin immunoprecipitation assay, T cell, T-lymphoma cell line, PMID 15155458
TP53 physically interacts with MDM2 (physical interaction). surface plasmon resonance, PMID 14704432; coimmunoprecipitation, fibroblast, fibroblast cell line, PMID 10706102; coimmunoprecipitation, B cell, acute lymphoblastic leukemia cell line, PMID 15469934; coimmunoprecipitation, PMID 8875929; pull down, PMID 14596917; pull down, PMID 17525743; enzymatic study, PMID 19303885; enzymatic study, PMID 16579792; pull down, PMID 16866370; pull down, PMID 15933712; enzymatic study, PMID 16857591; pull down, PMID 17139261; molecular sieving, PMID 20591429; pull down, PMID 9271120; pull down, PMID 7686617; enzymatic study, PMID 21572037; pull down, PMID 12915590; enzymatic study, PMID 14671306; pull down, PMID 19188367; protein complementation assay, PMID 15908921; pull down, PMID 11046142; enzymatic study, PMID 20588255; pull down, PMID 15154850; pull down, PMID 11925449; pull down, PMID 18485870; pull down, PMID 18172499; enzymatic study, PMID 18665269; pull down, PMID 18309296; enzymatic study, PMID 10722742; pull down, PMID 10766163; pull down, PMID 12426395; pull down, PMID 20484049; pull down, PMID 21088494; enzymatic study, PMID 22157679; enzymatic study, PMID 21965653; two hybrid, PMID 17290220; enzymatic study, PMID 20694676; enzymatic study, PMID 16845383; enzymatic study, PMID 19656744; enzymatic study, PMID 21887275; enzymatic study, PMID 20124408; enzymatic study, PMID 21084285; enzymatic study, PMID 19816404; enzymatic study, PMID 19857530; enzymatic study, PMID 17301054; enzymatic study, PMID 19568783; enzymatic study, PMID 22124327; pull down, PMID 20847049; enzymatic study, PMID 18264029; pull down, PMID 20174603; enzymatic study, PMID 20173098; pull down, PMID 22103682; enzymatic study, PMID 21060154; pull down, PMID 21060154; enzymatic study, PMID 21084564; anti bait coimmunoprecipitation, PMID 18316739; coimmunoprecipitation, PMID 9529249; coimmunoprecipitation, PMID 11278372; coimmunoprecipitation, PMID 10608892; biochemical, PMID 7926727; isothermal titration calorimetry, PMID 19255450; coimmunoprecipitation, PMID 12529318; experimental interaction detection, PMID 10321734; molecular sieving, PMID 11070080; coimmunoprecipitation, PMID 11223036; anti tag coimmunoprecipitation, PMID 19234109; pull down, PMID 1614537; enzymatic study, PMID 22916255; protein complementation assay, PMID 22474335; enzymatic study, PMID 22301280; unspecified method, PMID 12381304; pull down, PMID 20639885; pull down, PMID 17848574; enzymatic study, PMID 15950904; pull down, PMID 10640350; unspecified method, PMID 19153082; pull down, PMID 9223638; enzymatic study, PMID 15001357; pull down, PMID 19357310; pull down, PMID 21075307; pull down, PMID 14499615; enzymatic study, PMID 16173922; enzymatic study, PMID 18467333; enzymatic study, PMID 17848574; enzymatic study, PMID 22331460; pull down, PMID 9363941; pull down, PMID 19941302; pull down, PMID 14741215; enzymatic study, PMID 20705607; pull down, PMID 21584881; two hybrid, PMID 16678796; enzymatic study, PMID 22032989; pull down, PMID 11285227; enzymatic study, PMID 17159902; pull down, PMID 18981217; unspecified method, PMID 20639885; pull down, PMID 10435614; pull down, PMID 11178989; unspecified method, PMID 16432196; unspecified method, PMID 19305137; fluorescent resonance energy transfer, PMID 20235143; far western blotting, PMID 16870621; pull down, PMID 17302414; enzymatic study, PMID 16870621; unspecified method, PMID 8058315; enzymatic study, PMID 16338390; two hybrid, PMID 21471462; pull down, PMID 16159876; pull down, PMID 17875722; pull down, PMID 16432196; enzymatic study, PMID 15242646; enzymatic study, PMID 11486026; pull down, PMID 22444248; enzymatic study, PMID 9450543; pull down, PMID 17666403; enzymatic study, PMID 15013777; unspecified method, PMID 20962272; pull down, PMID 22807444; enzymatic study, PMID 23150668; enzymatic study, PMID 23252402; enzymatic study, PMID 23572512; enzymatic study, PMID 15558054; enzymatic study, PMID 23134341; enzymatic study, PMID 17347673; pull down, PMID 19483087; unspecified method, PMID 20047188; enzymatic study, PMID 23671280; enzymatic study, PMID 19597489; pull down, PMID 23609977; two hybrid, PMID 21988832; enzymatic study, PMID 17989425; pull down, PMID 24413661; enzymatic study, PMID 24127580; enzymatic study, PMID 24567357; enzymatic study, PMID 24842904; pull down, PMID 23370271; pull down, PMID 24314634; enzymatic study, PMID 25103245; protein complementation assay, PMID 25168242; affinity chromatography technology, PMID 15867431; unspecified method, PMID 15280377; coimmunoprecipitation, PMID 15824742; unspecified method, PMID 9223638; unspecified method, PMID 10781812; affinity chromatography technology, PMID 15950904; coimmunoprecipitation, PMID 11597128; coimmunoprecipitation, PMID 15577914; coimmunoprecipitation, PMID 15558054; affinity chromatography technology, PMID 15577944; unspecified method, PMID 15688025; unspecified method, PMID 16023600; unspecified method, PMID 14671306; coimmunoprecipitation, PMID 15210108; unspecified method, PMID 15242646; unspecified method, PMID 10822382; unspecified method, PMID 10562557; affinity chromatography technology, PMID 11046142; unspecified method, PMID 15963787; unspecified method, PMID 15933712; x-ray crystallography, PMID 8875929; anti bait coimmunoprecipitation, PMID 17080083; nuclear magnetic resonance, PMID 24207125; anti bait coimmunoprecipitation, PMID 21857681; nuclear magnetic resonance, PMID 17438265; anti tag coimmunoprecipitation, PMID 17470788; anti bait coimmunoprecipitation, PMID 18172499; anti bait coimmunoprecipitation, PMID 20173098; anti bait coimmunoprecipitation, PMID 24667498